# SUMO1-SYT7 complex

Organism: Homo sapiens
Source: CORUM
Cell line: pancreatic islet
Purification: coimmunoprecipitation
Reference: PMID 21266332

Subunits (2):
- SYT7 (synaptotagmin 7): Synaptotagmin-7
- SUMO1 (small ubiquitin like modifier 1): Small ubiquitin-related modifier 1

Functions: insulin secretion; glucose homeostasis; negative regulation of exocytosis; negative regulation of insulin secretion
